Reaction: NAD(P) + 3-dehydro-L-gulonate = NAD(P)H + 2,3-dioxo-L-gulonate
Not balanced or not checked.
Compounds:
- NAD(P) (MNXM137; metacycM:NAD-P-OR-NOP), C21H25N7O14P2*, charge -1, SMILES [*]O[C@@H]1[C@H](O)[C@@H](COP(=O)([O-])OP(=O)([O-])OC[C@H]2O[C@@H]([N+]3=CC=CC(C(N)=O)=C3)[C@H](O)[C@@H]2O)O[C@H]1N1C=NC2=C(N)N=CN=C21
- 3-dehydro-L-gulonate (MNXM736; chebi:57655), C6H9O7, charge -1, SMILES O=C([O-])[C@@H](O)C(=O)[C@H](O)[C@@H](O)CO
- NAD(P)H (MNXM162231; metacycM:NADH-P-OR-NOP), C21H26N7O14P2*, charge -2, SMILES [*]O[C@@H]1[C@H](O)[C@@H](COP(=O)([O-])OP(=O)([O-])OC[C@H]2O[C@@H](N3C=CCC(C(N)=O)=C3)[C@H](O)[C@@H]2O)O[C@H]1N1C=NC2=C1N=CN=C2N
- 2,3-dioxo-L-gulonate (MNXM741619; chebi:57441), C6H7O7, charge -1, SMILES O=C([O-])C(=O)C(=O)[C@H](O)[C@@H](O)CO

The same reaction in each source database:
- MetaCyc: 3-dehydro-L-gulonate + NAD(P)+ = 2,3-didehydro-L-gulonate + NAD(P)H + H+
- ModelSEED: 3-Dehydro-L-gulonate + NAD-P-OR-NOP = H+ + 2,3-Dioxo-L-gulonate + NADH-P-OR-NOP

Names: 3-dehydro-L-gulonate 2-dehydrogenase; 3-DEHYDRO-L-GULONATE-2-DEHYDROGENASE-RXN.c; 3-dehydro-L-gulonate:NAD(P)+ 2-oxidoreductase; 3-keto-L-gulonate dehydrogenase; 3-ketogulonate dehydrogenase
EC numbers: 1.1.1.130 (3-dehydro-L-gulonate 2-dehydrogenase)
Source identifiers: MetaCyc 3-DEHYDRO-L-GULONATE-2-DEHYDROGENASE-RXN, ModelSEED rxn17750
MetaNetX MNXR115231
